Reaction: 10-Formyltetrahydrofolate + 5'-Phosphoribosylglycinamide <-> 5,6,7,8-Tetrahydrofolate + 5'-Phosphoribosyl-N-formylglycinamide (SABIO-RK)

Escherichia coli: phosphoribosylglycinamide formyltransferase (EC 2.1.2.2), purN (P08179). Source: Subcloning, characterization, and affinity labeling of Escherichia coli glycinamide ribonucleotide transformylase (PMID 2185839).
  - 10-Formyltetrahydrofolate + 5'-Phosphoribosylglycinamide => 5,6,7,8-Tetrahydrofolate + 5'-Phosphoribosyl-N-formylglycinamide; rate law Sequential; recombinant; 26 °C; Km(10-Formyltetrahydrofolate) 8.48e-05 ± 5.9e-06 M, kcat 13.5 ± 0.8 s^-1, Km(5'-Phosphoribosylglycinamide) 1.22e-05 ± 1.2e-06 M, concentration(10-Formyltetrahydrofolate) 1e-05 to 0.0001 M, concentration(5'-Phosphoribosylglycinamide) 5e-06 to 0.0001 M, kcat/Km(10-Formyltetrahydrofolate) 1.6e+05 M^-1 s^-1, concentration(unknown compound) 1e-09 to 5e-09 M
  - 5'-Phosphoribosylglycinamide + 10-Formyltetrahydrofolate => 5'-Phosphoribosyl-N-formylglycinamide + 5,6,7,8-Tetrahydrofolate; rate law Sequential; recombinant; 26 °C; concentration(unknown compound) 1e-09 to 5e-09 M, concentration(5'-Phosphoribosylglycinamide) 5e-06 to 0.0001 M, concentration(10-Formyltetrahydrofolate) 1e-05 to 0.0001 M, kcat 20.7 ± 0.5 s^-1, kcat/Km(10-Formyltetrahydrofolate) 2.7e+05 M^-1 s^-1, Km(10-Formyltetrahydrofolate) 7.75e-05 ± 3.9e-06 M, Km(5'-Phosphoribosylglycinamide) 8.1e-06 ± 8e-07 M
  - 10-Formyltetrahydrofolate + 5'-Phosphoribosylglycinamide => 5'-Phosphoribosyl-N-formylglycinamide + 5,6,7,8-Tetrahydrofolate; inhibited by (6S)-N10-Formyltetrahydrofolate; rate law Inhibition; recombinant; 26 °C; Ki((6S)-N10-Formyltetrahydrofolate) 1.2e-05 ± 1e-06 M, concentration(unknown compound) 1e-09 to 5e-09 M, concentration(10-Formyltetrahydrofolate) 1e-05 to 0.0001 M, concentration(5'-Phosphoribosylglycinamide) 0.0002 M